MNXR171750: reaction in the MetaNetX namespace

Reaction: GDP + H(+) + alpha-Neu5Ac-(2->3)-beta-D-Gal-(1->4)-[alpha-L-Fuc-(1->3)]-beta-D-GlcNAc-(1->3)-beta-D-Gal-(1->4)-beta-D-GlcNAc-(1->3)-beta-D-Gal-(1->4)-beta-D-GlcNAc = GDP-beta-L-fucose + alpha-Neu5Ac-(2->3)-beta-D-Gal-(1->4)-beta-D-GlcNAc-(1->3)-beta-D-Gal-(1->4)-beta-D-GlcNAc-(1->3)-beta-D-Gal-(1->4)-beta-D-GlcNAc
Mass and charge balanced.

The same reaction in each source database:
- Rhea 62056: alpha-Neu5Ac-(2->3)-beta-D-Gal-(1->4)-beta-D-GlcNAc-(1->3)-beta-D-Gal-(1->4)-beta-D-GlcNAc-(1->3)-beta-D-Gal-(1->4)-beta-D-GlcNAc + GDP-beta-L-fucose = alpha-Neu5Ac-(2->3)-beta-D-Gal-(1->4)-[alpha-L-Fuc-(1->3)]-beta-D-GlcNAc-(1->3)-beta-D-Gal-(1->4)-beta-D-GlcNAc-(1->3)-beta-D-Gal-(1->4)-beta-D-GlcNAc + GDP + H(+)
